Biosynthesis of unsaturated fatty acids in Komagataella pastoris
Subsystem of Irani2015 - Genome-scale metabolic model of P.pastoris N-glycosylation (BioModels BIOMD0000001096), a genome-scale metabolic model of Komagataella pastoris. It holds 13 reactions and 8 genes.

- NADPH_C21H30N7O17P3 + Oxygen_O2 + Hexadecanoyl-[acp]_C16H31OSR <=> 2 H2O_H2O + NADP+_C21H28N7O17P3 + Hexadecenoyl-[acyl-carrier protein]_C16H29OSR in the cytosol. acyl-[acyl-carrier-protein] desaturase, encoded by PAS_chr4_0259.
- H2O_H2O + Hexadecenoyl-[acyl-carrier protein]_C16H29OSR => Acyl-carrier protein_HSR + (9Z)-Hexadecenoic acid_C16H30O2 in the cytosol. acyl-ACP-hydrolase, no gene assigned.
- H2O_H2O + (9Z,12Z)-Octadecadienoyl-[acp] <=> Acyl-carrier protein_HSR + (9Z,12Z)-Octadecadienoic acid_C18H32O2 in the cytosol. long-chain fatty-acyl-acp hydrolase, encoded by PAS_chr2-1_0545.
- ATP_C10H16N5O13P3 + CoA_C21H36N7O16P3S + (9Z,12Z)-Octadecadienoic acid_C18H32O2 => Diphosphate_H4O7P2 + AMP_C10H14N5O7P + (9Z,12Z)-Octadecadienoyl-CoA_C39H66N7O17P3S in the cytosol. Long chain fatty acyl-CoA synthetase, encoded by (PAS_chr2-1_0785) or (PAS_chr4_0352) or (PAS_chr1-4_0080).
- H2O_H2O + (9Z)-Octadecenoyl-[acp] => Acyl-carrier protein_HSR + (9Z)-Octadecenoic acid_C18H34O2 in the cytosol. (9Z)-Octadecenoyl-acp hydrolase, encoded by PAS_chr2-1_0545.
- ATP_C10H16N5O13P3 + CoA_C21H36N7O16P3S + (9Z)-Octadecenoic acid_C18H34O2 => Diphosphate_H4O7P2 + AMP_C10H14N5O7P + (9Z)-Octadecenoyl-CoA_C39H68N7O17P3S in the cytosol. Long chain fatty acyl-CoA synthetase, encoded by (PAS_chr2-1_0785) or (PAS_chr4_0352) or (PAS_chr1-4_0080).
- H2O_H2O + (9Z,12Z,15Z)-Octadecatrienoyl-[acp] => (9Z,12Z,15Z)-Octadecatrienoic acid_C18H30O2 + Acyl-carrier protein_HSR in the cytosol. long-chain fatty-acyl-acp hydrolase, encoded by PAS_chr2-1_0545.
- ATP_C10H16N5O13P3 + CoA_C21H36N7O16P3S + (9Z,12Z,15Z)-Octadecatrienoic acid_C18H30O2 => Diphosphate_H4O7P2 + AMP_C10H14N5O7P + (9Z,12Z,15Z)-Octadecatrienoyl-CoA_C39H64N7O17P3S in the cytosol. Long chain fatty acyl-CoA synthetase, encoded by (PAS_chr2-1_0785) or (PAS_chr4_0352) or (PAS_chr1-4_0080).
- Oxygen_O2 + (9Z,12Z,15Z)-Octadecatrienoic acid_C18H30O2 => 2 H2O_H2O + Stearidonic acid_C18H28O2 in the cytosol. Oxidoreductases, encoded by PAS_chr4_0052.
- H+_H + NADPH_C21H30N7O17P3 + (2E)-Octadecenoyl-[acp]_C18H33OSR => NADP+_C21H28N7O17P3 + Stearoyl-[acp] in the cytosol. Trans-2-enoyl-CoA reductase, encoded by PAS_chr4_0780.
- 2 H+_H + Oxygen_O2 + 2 Ferrocytochrome b5 + Stearoyl-[acp] => 2 H2O_H2O + 2 Ferricytochrome b5 + (9Z)-Octadecenoyl-[acp] in the cytosol. steroyl-CoA,hydrogen-donor:oxygen oxidoreductase, encoded by (PAS_chr4_0259) or (PAS_chr2-1_0072).
- NADPH_C21H30N7O17P3 + Oxygen_O2 + (9Z)-Octadecenoyl-[acp] => 2 H2O_H2O + NADP+_C21H28N7O17P3 + (9Z,12Z)-Octadecadienoyl-[acp] in the cytosol. acyl-[acyl-carrier-protein] desaturase, encoded by (PAS_chr4_0259) or (PAS_chr2-1_0072).
- NADPH_C21H30N7O17P3 + Oxygen_O2 + (9Z,12Z)-Octadecadienoyl-[acp] => 2 H2O_H2O + NADP+_C21H28N7O17P3 + (9Z,12Z,15Z)-Octadecatrienoyl-[acp] in the cytosol. acyl-[acyl-carrier-protein] desaturase, encoded by (PAS_chr4_0259) or (PAS_chr2-1_0072).